# IAV NS1 to nuclear export of mRNA
KEGG network element N00746, Homo sapiens
Type: Pathogen

[Definition]
NS1 -| (NXF1+NXT1+HNRNPUL1+RAE1)

[Steps]
Step 1: NS1 inhibits (NXF1+NXT1+HNRNPUL1+RAE1).

[Perturbants]
K19396 (NS1)  NS1; Influenza A virus non-structural protein 1

[Genes]
NXF1; nuclear RNA export factor 1 (GeneID 10482)
NXT1; nuclear transport factor 2 like export factor 1 (GeneID 29107)
HNRNPUL1; heterogeneous nuclear ribonucleoprotein U like 1 (GeneID 11100)
RAE1; ribonucleic acid export 1 (GeneID 8480)

[Network maps]
Influenza A virus (IAV) (nt06170)

[Pathways]
Influenza A (hsa05164)

[Diseases]
Influenza (H00398)

[References]
Satterly N et al. Influenza virus targets the mRNA export machinery and the nuclear pore complex. Proc Natl Acad Sci U S A 104:1853-8 (2007) doi:10.1073/pnas.0610977104
Nogales A et al. Modulation of Innate Immune Responses by the Influenza A NS1 and PA-X Proteins. Viruses 10:708 (2018) doi:10.3390/v10120708
